SynGO synapse annotation of Mapk14
Organism: Mus musculus
Type: Gene Ontology causal activity model
Rationale: Fig.5: "Homophilic Interaction of Arcadlin Causes Internalization via the Activation of Arcadlin-TAO2β-p38 MAPK Signaling Pathway" Fig.6: "Feed-Back Phosphorylation of TAO2β at Ser1038 by p38 MAPK Is Essential for the Endocytosis of Arcadlin" Fig.7: "The Arcadlin-TAO2β-p38 MAPK Pathway Mediates the Internalization of N-Cadherin" p38 MAPK mediates TAO2-dependent endocytosis of the Arcadlin protein. The Arcadlin protein regulates synapse adhesion via endocytosis of N-cadherin. Activated p38 is observed in dendritic compartment after activation of Arcadlin.. Experimental description: - Tissues were from rats (Fig.5) and acad-/- mice (Fig.3, Fig.7) - Species and gene paralog of the overexpressed p38 MAPK is not stated in the paper. Authors were contacted for additional information (dd 26/01/2018 Pim, via Nature website [e-mail address] in Gmail inbox). Author answered: We overexpressed the rat p38 MAPKalpha.cDNA. Best regards, Kanato Yamagata - Mouse species was selected based on the effect observed with SB203580 in mouse neurons.
Gene products: Mapk14

Annotated activities:
1. activity of Mapk14 [cell fractionation, cell-based assay, confocal microscopy, immunodetection assay, over expression analysis, pharmacological assay, qualitative western immunoblotting: PMID 17988630]
   part of: regulation of synaptic membrane adhesion (occurs in glutamatergic synapse (part of hippocampal formation)) [PMID 17988630]